Arsenates
Mus musculus, Comparative Toxicogenomics Database, MeSH D001149

Arsenates results in increased expression of mRNA:
- Afp, Egr1, Fgf2, Gsta2, Gstm5, Hmox1, Nqo1 (PMID 15345372)

Arsenates results in decreased expression of mRNA:
- Msra, Msrb1, Sod3 (PMID 19895865)
- Bad, Gzma (PMID 15345372)

Interactions in context:
- [Arsenates co-treated with chromium hexavalent ion] results in increased activity of CASP9 protein (PMID 19895865)
- [Arsenates co-treated with chromium hexavalent ion] results in increased expression of GCLC mRNA (PMID 19895865)
- [Arsenates co-treated with chromium hexavalent ion] results in increased expression of GPX2 mRNA (PMID 19895865)
- [Arsenates co-treated with chromium hexavalent ion] results in increased expression of HMOX1 mRNA (PMID 19895865)
- [Arsenates co-treated with chromium hexavalent ion] results in increased expression of HMOX1 protein (PMID 19895865)
- [Arsenates co-treated with chromium hexavalent ion] results in increased expression of IL6 protein (PMID 19895865)
- [Arsenates co-treated with chromium hexavalent ion] results in increased phosphorylation of MAPK1 protein (PMID 19895865)
- [Arsenates co-treated with chromium hexavalent ion] results in increased expression of MAPK10 protein (PMID 19895865)
- [Arsenates co-treated with chromium hexavalent ion] results in increased phosphorylation of MAPK10 protein (PMID 19895865)
- [Arsenates co-treated with chromium hexavalent ion] results in increased phosphorylation of MAPK3 protein (PMID 19895865)
- [Arsenates co-treated with chromium hexavalent ion] results in increased expression of MAPK8 protein (PMID 19895865)
- [Arsenates co-treated with chromium hexavalent ion] results in increased phosphorylation of MAPK8 protein (PMID 19895865)
- [Arsenates co-treated with chromium hexavalent ion] results in increased expression of MAPK9 protein (PMID 19895865)
- [Arsenates co-treated with chromium hexavalent ion] results in increased phosphorylation of MAPK9 protein (PMID 19895865)
- SLC34A2 protein results in increased uptake of Arsenates (PMID 20510259)
- [Arsenates co-treated with chromium hexavalent ion] results in increased expression of TXNRD1 mRNA (PMID 19895865)

Effects on cell and tissue processes:
- [Calcium co-treated with Arsenates] results in increased positive regulation of mitochondrial membrane permeability, in Liver, Mitochondria (PMID 22236255)
- Cyclosporine inhibits the reaction [[Calcium co-treated with Arsenates] results in increased positive regulation of mitochondrial membrane permeability], in Liver, Mitochondria (PMID 22236255)
